Calcineurin activation signaling ( CD4 T cell receptor signaling )
Source: INOH, through Pathway Commons. Organism: Homo sapiens.
The pairs below are inferred automatically from reactions and complexes. Any citations are for those, not for the pair itself. Where INOH names a whole class, such as kinases, every member is listed, tested or not.

Binary relations derived from the pathway's reactions:
- Ca ++ affects PPP3CA, PPP3CC, PPP3R1; PPP3CB [PMID 19179536].
- calcium(II) affects PPP3CA, PPP3CB, PPP3CC, PPP3R1.
- Found in complexes with one another: PPP3CA, PPP3R1 [PMID 8524402, 8631904, 9660947, 9794241, 11015619, 11123943 and 10 more].
- Found in complexes with one another: PPP3CB, PPP3R1 [PMID 8631904, 9660947, 9794241, 11015619, 11123943, 14681455 and 6 more].
- Found in complexes with one another: PPP3CC, PPP3R1 [PMID 8631904, 9660947, 9794241, 11015619, 11123943, 14681455 and 6 more].

Genes (4): PPP3CA, PPP3CB, PPP3CC, PPP3R1
Small molecules (2): Ca ++; calcium(II)